Organism: Platanus occidentalis (Sycamore) (American plane tree)

Sub-pathway: malonyl-CoA from acetyl-CoA
Step 1 of 1: Acetyl-coenzyme A carboxylase carboxyl transferase subunit beta, chloroplastic, gene accD, UniProt Q09G37, EC 2.1.3.15
  N(6)-carboxybiotinyl-L-lysyl-[protein] + acetyl-CoA = N(6)-biotinyl-L-lysyl-[protein] + malonyl-CoA [RHEA:54728]
  Cofactors: Zn(2+)
  Location: Plastid, chloroplast stroma
  Evidence for the pathway: by sequence model

Pathway: malonyl-CoA biosynthesis (lipid metabolism) in Platanus occidentalis (Sycamore) (American plane tree).
